# Immepip
KEGG compound C17932

Properties
  Formula: C9H15N3
  Exact mass: 165.1266
  Mol weight: 165.24

Pathways
  Histamine H2/H3 receptor agonists/antagonists (map07227)

Cross-references
  CAS: 151070-83-6
  PubChem: 96024153
  ChEBI: 81390
  PDB-CCD: A1LY4[PDBj]
  NIKKAJI: J578.070E
